1-(4-((2-(2-aminopyrimidin-5-yl)-7-methyl-4-morpholinothieno(3,2-d)pyrimidin-6-yl)methyl)piperazin-1-yl)-2-hydroxypropan-1-one
Homo sapiens, Comparative Toxicogenomics Database, MeSH C569670

1-(4-((2-(2-aminopyrimidin-5-yl)-7-methyl-4-morpholinothieno(3,2-d)pyrimidin-6-yl)methyl)piperazin-1-yl)-2-hydroxypropan-1-one results in increased expression of mRNA:
- ATOSA, CCNG2, ERBB3, MET, PIK3IP1, YPEL2 (PMID 23136191)

1-(4-((2-(2-aminopyrimidin-5-yl)-7-methyl-4-morpholinothieno(3,2-d)pyrimidin-6-yl)methyl)piperazin-1-yl)-2-hydroxypropan-1-one results in decreased activity of protein:
- PIK3CA, PIK3CB, PIK3CD, PIK3CG (PMID 21998291)
- MTOR (PMID 21981714)

1-(4-((2-(2-aminopyrimidin-5-yl)-7-methyl-4-morpholinothieno(3,2-d)pyrimidin-6-yl)methyl)piperazin-1-yl)-2-hydroxypropan-1-one results in decreased phosphorylation of protein:
- EIF4EBP1, TSC2 (PMID 22532600)
- MAPK1, MAPK3 (PMID 21998291)

1-(4-((2-(2-aminopyrimidin-5-yl)-7-methyl-4-morpholinothieno(3,2-d)pyrimidin-6-yl)methyl)piperazin-1-yl)-2-hydroxypropan-1-one results in decreased expression of protein:
- CCND1 (PMID 21998291)
- MCL1 (PMID 23136191)

1-(4-((2-(2-aminopyrimidin-5-yl)-7-methyl-4-morpholinothieno(3,2-d)pyrimidin-6-yl)methyl)piperazin-1-yl)-2-hydroxypropan-1-one results in increased cleavage of protein:
- PARP1 (PMID 21998291)

Interactions in context:
- EGFR gene mutant form results in increased susceptibility to 1-(4-((2-(2-aminopyrimidin-5-yl)-7-methyl-4-morpholinothieno(3,2-d)pyrimidin-6-yl)methyl)piperazin-1-yl)-2-hydroxypropan-1-one (PMID 23136191)
- [Sunitinib co-treated with 1-(4-((2-(2-aminopyrimidin-5-yl)-7-methyl-4-morpholinothieno(3,2-d)pyrimidin-6-yl)methyl)piperazin-1-yl)-2-hydroxypropan-1-one] results in decreased phosphorylation of EIF4EBP1 protein (PMID 22532600)
- PIK3CA gene mutant form results in increased susceptibility to 1-(4-((2-(2-aminopyrimidin-5-yl)-7-methyl-4-morpholinothieno(3,2-d)pyrimidin-6-yl)methyl)piperazin-1-yl)-2-hydroxypropan-1-one (PMID 23136191)
- [PTEN gene mutant form co-treated with PIK3CA gene mutant form] results in increased susceptibility to 1-(4-((2-(2-aminopyrimidin-5-yl)-7-methyl-4-morpholinothieno(3,2-d)pyrimidin-6-yl)methyl)piperazin-1-yl)-2-hydroxypropan-1-one (PMID 23136191)
- PTEN gene mutant form results in increased susceptibility to 1-(4-((2-(2-aminopyrimidin-5-yl)-7-methyl-4-morpholinothieno(3,2-d)pyrimidin-6-yl)methyl)piperazin-1-yl)-2-hydroxypropan-1-one (PMID 23136191)
- STK11 gene mutant form results in increased susceptibility to 1-(4-((2-(2-aminopyrimidin-5-yl)-7-methyl-4-morpholinothieno(3,2-d)pyrimidin-6-yl)methyl)piperazin-1-yl)-2-hydroxypropan-1-one (PMID 23136191)
- [Sunitinib co-treated with 1-(4-((2-(2-aminopyrimidin-5-yl)-7-methyl-4-morpholinothieno(3,2-d)pyrimidin-6-yl)methyl)piperazin-1-yl)-2-hydroxypropan-1-one] results in decreased phosphorylation of TSC2 protein (PMID 22532600)
